sarcosine reductase
Rhea reaction RHEA:12825

Enzyme classification: EC 1.21.4.3, sarcosine reductase
Equation: acetyl phosphate + methylamine + [thioredoxin]-disulfide + H2O = sarcosine + [thioredoxin]-dithiol + phosphate + H(+)
Left side:
- acetyl phosphate [acetyl phosphate(2−)]: CHEBI:22191; formula C2H3O5P, charge -2; SMILES CC(=O)OP(=O)([O-])[O-]
- methylamine [methylammonium]: CHEBI:59338; formula CH6N, charge 1; SMILES C[NH3+]
- [thioredoxin]-disulfide: GENERIC:10700; reactive part L-cystine residue (CHEBI:50058, position n/n+3)
- H2O [water]: CHEBI:15377; formula H2O, charge 0; SMILES O
Right side:
- sarcosine [sarcosine zwitterion]: CHEBI:57433; formula C3H7NO2, charge 0; SMILES C[NH2+]CC(=O)[O-]
- [thioredoxin]-dithiol: GENERIC:10698; reactive part L-cysteine residue (CHEBI:29950, position n); reactive part L-cysteine residue (CHEBI:29950, position n+3)
- phosphate [hydrogenphosphate]: CHEBI:43474; formula HO4P, charge -2; SMILES O=P([O-])([O-])O
- H(+) [hydron]: CHEBI:15378; formula H, charge 1; SMILES [H+]
Reaction SMILES (left to right): CC(=O)OP(=O)([O-])[O-].C[NH3+].*N[C@@H](CSSC[C@H](N*)C(*)=O)C(*)=O.[H]O[H]>>C[NH2+]CC(=O)[O-].*N[C@@H](CS)C(*)=O.*N[C@@H](CS)C(*)=O.O=P([O-])([O-])O.[H+]
Status: approved, chemically balanced.
Gene Ontology function: GO:0033794 sarcosine reductase activity
Cross-references: MetaCyc 1.21.4.3-RXN; KEGG R07227

Enzymes curated in Swiss-Prot (17 proteins, 11 organisms):
- Acetoanaerobium sticklandii (strain ATCC 12662 / DSM 519 / JCM 1433 / CCUG 9281 / NCIMB 10654 / HF) (Clostridium sticklandii): grdA, Glycine/sarcosine/betaine reductase complex component A (P26971)
- Alkaliphilus metalliredigens (strain QYMF): grdA, Glycine/sarcosine/betaine reductase complex component A (A6TU46; by sequence model)
- Carboxydothermus hydrogenoformans (strain ATCC BAA-161 / DSM 6008 / Z-2901): grdA, Glycine/sarcosine/betaine reductase complex component A (Q3A9J5)
- Clostridium botulinum (strain ATCC 19397 / Type A): grdA, Glycine/sarcosine/betaine reductase complex component A (A7FTE0; by sequence model)
- Clostridium botulinum (strain Langeland / NCTC 10281 / Type F): grdA, Glycine/sarcosine/betaine reductase complex component A (A7GCV1; by sequence model)
- Gottschalkia purinilytica (Clostridium purinilyticum): grdA, Glycine/sarcosine/betaine reductase complex component A (P26970)
- Peptoclostridium acidaminophilum (Eubacterium acidaminophilum): grdA2, Glycine/sarcosine/betaine reductase complex component A2 (O32518); grdG, Sarcosine reductase complex component B subunit alpha (O86185); grdF, Sarcosine reductase complex component B subunit beta (O86186); grdA1, Glycine/sarcosine/betaine reductase complex component A1 (P50972); grdC, Glycine/sarcosine/betaine reductase complex component C subunit beta (P54935); grdD, Glycine/sarcosine/betaine reductase complex component C subunit alpha (Q47878)
- Peptoclostridium litorale (Clostridium litorale): grdA, Glycine/sarcosine/betaine reductase complex component A (P52216)
- Photobacterium profundum (strain SS9): grdA2, Glycine/sarcosine/betaine reductase complex component A2 (Q6LH19); grdA1, Glycine/sarcosine/betaine reductase complex component A1 (Q6LH20)
- Symbiobacterium thermophilum (strain DSM 24528 / JCM 14929 / IAM 14863 / T): grdA, Glycine/sarcosine/betaine reductase complex component A (Q67KE6)
- Treponema denticola (strain ATCC 35405 / DSM 14222 / CIP 103919 / JCM 8153 / KCTC 15104): grdA, Glycine/sarcosine/betaine reductase complex component A (Q73PQ2)

Literature: PMID:10091582
